1-chloro-2,4-dinitrobenzene (Homo sapiens): relations recorded in HumanCyc
These relations were computed from reaction records, so a cited paper may support only one of the underlying steps.

1-chloro-2,4-dinitrobenzene is used to produce S-(2,4-dinitrophenyl)glutathione(1-) [PMID 8182750, 8203914, 8331657, 8431482, 9551553, 9839448 and 16 more]; chloride.
1-chloro-2,4-dinitrobenzene reacts with glutathionate(1-) [PMID 8182750, 8203914, 8331657, 8431482, 9551553, 9839448 and 15 more].